Pathway figure: Protein components of the pheromone response network constructed by the PCST approach
Paper: Integration of Proteomic, Transcriptional, and Interactome Data Reveals Hidden Signaling Components. Shao-shan Carol Huang, et al. Sci Signal. ;2(81):ra40-ra40. PMC2889494, Fig. 3
Candidate Homo sapiens genes, from OCR of the figure and alias matching: ARAP1, ORC6, TF, ACE2, SWI5, 110740339, CCR4

Caption: The protein components of the pheromone response network constructed by the PCST approach. Note that the canonical pheromone response pathway (enclosed by dashed lines) is but a small component of the broad cellular changes revealed by applying the algorithm to the mass spectrometry and expression data. For clarity the differentially transcribed genes included in the network are not presented. Functional groups based on GO annotation are outlined with red boxes. PKC, protein kinase C; TF with phos. site, transcription factor with at least one differentially phosphorylated sites; TF with no phos. site, transcription factor with no differentially phosphorylated sites; non-TF protein with phos. site, a protein that is not a transcription factor and with at least one differentially phosphorylated sites; non-TF with no phos. site, a protein that is not a transcription factor and with no differentially phosphorylated sites.
